A compound

Properties
Formula: C30H52O26
Exact mass: 828.2747
Mol weight: 828.72

Reactions
this compound + H2O <=> Cellotetraose + D-Glucose (R03802, EC 3.2.1.74)
Cellohexaose + H2O <=> this compound + D-Glucose (R05142, EC 3.2.1.74)

The compound described above: Cellopentaose
KEGG compound C06218

Comment
Same as: G00546

Cross-references
PubChem: 8464
ChEBI: 49536
PDB-CCD: CE5[PDBj]
J-GLOBAL: J825.307B
